NocO, Halogenase (MITE MITE0000312; uniprot UPI001881292C, genpept QOV09192.1)

Cofactors: NADP, Fe

Reaction 1: halogenation. Diiron radical halogenase.
  *C(=O)CCCCCCCCCCC => *C(=O)CCCCCCCCCCCCl (Chlorination of NocM-tethered dodecanoyl thioester.) [intermediate]
  reaction SMARTS: [#6:1](-[*])(=[#8:13])-[#6:2]-[#6:3]-[#6:4]-[#6:5]-[#6:6]-[#6:7]-[#6:8]-[#6:9]-[#6:10]-[#6:11]-[#6:12]>>[#6:1](-[*])(=[#8:13])-[#6:2]-[#6:3]-[#6:4]-[#6:5]-[#6:6]-[#6:7]-[#6:8]-[#6:9]-[#6:10]-[#6:11]-[#6:12]-Cl
  evidence: Inference from genomic data and chemical structure, In vitro assay; doi:10.1021/acs.biochem.4c00720

References: doi:10.1021/acs.biochem.4c00720